A KEGG ortholog group

[Pathways]
* Quorum sensing (map02024)

The ortholog described above: sex pheromone inhibitor iAD1
KEGG ortholog K20378
Symbol: iad1

[References]
* Clewell DB et al. Nucleotide sequence of the sex pheromone inhibitor (iAD1) determinant of Enterococcus faecalis conjugative plasmid pAD1. Plasmid 24:156-61 (1990) PMID:2128961
